Curated chemical-gene interactions, Comparative Toxicogenomics Database
Organism: Mus musculus

Interactions in context:
- the compound binds to and results in decreased activity of CYSLTR1 protein (PMID 8014878)
- [the compound binds to and results in decreased activity of CYSLTR1 protein] which results in decreased abundance of Leukotriene B4 (PMID 8014878)
- the compound results in increased activity of [PPARG protein co-treated with RXRA protein] (PMID 8700121)

Compound: LY 171883 (MeSH C044660)
